One subsystem of Published model iPP668, a genome-scale metabolic model of an organism that the file does not name: 1 reaction.
The model file names no subsystems; reactions are grouped by the subsystem or pathway that their identifiers have in BiGG, VMH, KEGG or MetaCyc, so a group may be only a fragment of its pathway.

1. Hydrogen peroxide reductase (thioredoxin), EC 1.11.1.15, 1.11.1.16
   h2o2 + trdrd → 2 h2o + trdox  (cytoplasm)

Subsystem: Cofactor and Prosthetic Group Metabolism